Data on one enzyme class from the literature (BRENDA) (part 1 of 17)
Reaction: hydrolysis of terminal non-reducing alpha-L-arabinofuranoside residues in alpha-L-arabinosides
Reaction and mechanism in Thermobacillus xylanilyticus: 1,5-alpha-L-arabinofuranohexaose + 5 H2O = 6 alpha-L-arabinofuranose (reaction mechanism, active site structure, Glu28, the catalytic nucleophil, Glu176, the acid-base residue, and Glu298, responsible for modulation of the ionization state of the acid-base and for substrate fixation, are important for catalytic activity) [Debeche 2002]
Natural substrates and products in Thermobacillus xylanilyticus: larchwood xylan + H2O -> L-arabinose + ? [Debeche 2000]; oat spelt xylan + H2O -> L-arabinose + ? [Debeche 2000]; wheat L-arabino-D-xylan + H2O -> L-arabinose + ? [Debeche 2000]; xylan + H2O -> ? [Paes 2008]; alpha-L-arabinofuranosidases are exo-acting glycoside hydrolases that catalyse the hydrolysis of terminal non-reducing alpha-L-arabinofuranosyl moieties in oligosaccharides and polysaccharides through the cleavage of 1->2 and/or 1->3 glycosidic bonds [Arab-Jaziri 2012]
Substrates and products in Thermobacillus xylanilyticus: L-arabinoxylan + H2O => L-arabinose + ? [Debeche 2000]; does not hydrolyze p-nitrophenyl-alpha-L-arabinopyranoside or gum arabic [Debeche 2000]; p-nitrophenyl-alpha-L-arabinofuranoside + H2O -> p-nitrophenol + L-arabinose [Debeche 2000]; p-nitrophenyl-alpha-L-arabinopyranoside + H2O -> p-nitrophenol + alpha-L-arabinopyranose [Debeche 2000, Remond 2004]; phenyl alpha-L-arabinofuranoside + H2O => L-arabinose + phenol [Debeche 2000]; 4-nitrophenyl alpha-L-arabinofuranoside + H2O -> 4-nitrophenol + alpha-L-arabinofuranose (hydrolysis of the substrate with retention of the anomeric configuration) [Debeche 2002]; 2 p-nitrophenyl-alpha-L-arabinofuranoside -> p-nitrophenol + p-nitrophenyl-alpha-L-arabinofuranosyl-(1,2)-alpha-L-arabinofuranoside [Remond 2004]; 2 p-nitrophenyl-beta-D-xylopyranoside -> p-nitrophenol + p-nitrophenyl-beta-D-xylopyranosyl-(1,2)-beta-D-xylopyranoside [Remond 2004]; 2 p-nitrophenyl-beta-D-xylopyranoside -> p-nitrophenol + p-nitrophenyl-beta-D-xylopyranosyl-(1,3)-beta-D-xylopyranoside [Remond 2004]; p-nitrophenyl alpha-L-arabinofuranoside + benzyl-alpha-D-xylopyranoside -> ? [Remond 2004]; p-nitrophenyl-beta-D-xylofuranoside + H2O -> p-nitrophenol + beta-D-xylofuranose [Remond 2004]; 4-nitrophenyl alpha-L-arabinofuranoside + H2O -> 4-nitrophenol + alpha-L-arabinofuranose [Remond 2005, Paes 2008]; benzyl-alpha-D-xylopyranoside + H2O -> ? [Remond 2005]; p-nitrophenyl-beta-D-galactofuranoside -> beta-D-galactofuranosyl-(1,2)-beta-D-galactofuranoside + p-nitrophenol [Remond 2005]; p-nitrophenyl-alpha-L-arabinofuranoside + H2O -> p-nitrophenol + L-arabinofuranose [Lopez 2007a]; AbfD3-catalyzed transglycosylation reactions [Lopez 2007b]; 4-nitrophenyl alpha-L-arabinofuranoside + H2O -> 4-nitrophenol + L-arabinose [Paes 2008, Bissaro 2015]; 4-nitrophenyl alpha-L-arabinofuranoside + H2O -> 4-nitrophenol + L-arabinofuranose (the substrate binding process is driven by favourable entropy, which is linked to the movement of the beta2alpha2 loop. Loop closure relocates the solvent-exposed W99 into a buried location, allowing its involvement in substrate binding and in the formation of a functional active site. Residue H98 has a role in the dynamic formation as catalytically operational active site, which may be a specific feature of a subset of GH51 arabinofuranosidases) [Arab-Jaziri 2012]
Metals and ions in Thermobacillus xylanilyticus: Sodium azide (activates mutant enzymes: E28A 6fold, E176A 7fold, and E298A 67fold, at up to 0.5 M, no activation of the wild-type enzyme) [Debeche 2002]; Sodium formate (activates mutant enzymes: E28A 60fold at 4 M, E176A 4fold at 4 M, and E298A 36fold at 0.5-1.0 M, no activation of the wild-type enzyme) [Debeche 2002]
Activators (+) in Thermobacillus xylanilyticus: Triton X-100 [Debeche 2000]
Inhibitors (-) in Thermobacillus xylanilyticus: Co2+ [Debeche 2000]; Cu2+ [Debeche 2000]; Hg2+ (1 mM HgCl2 inhibits the activity by 98%) [Debeche 2000]; thiazol-2-yl 1-thio-alpha-L-arabinofuranoside [Lopez 2007a]; xylotriose (30 mM, 30% residual activity for wild-type) [Bissaro 2015]
Ki in Thermobacillus xylanilyticus: 0.0014 mM for thiazol-2-yl 1-thio-alpha-L-arabinofuranoside [Lopez 2007a]
KM in Thermobacillus xylanilyticus: 0.5 mM for p-nitrophenyl-alpha-L-arabinose (75°C) [Debeche 2000]; 0.72 mM for p-nitrophenyl-alpha-L-arabinose (60°C) [Debeche 2000]; kinetics, wild-type and mutant enzymes, influence of sodium formate and sodium azide, overview [Debeche 2002]; 0.3 mM for 4-nitrophenyl-alpha-L-arabinofuranoside (pH 5.8, 60°C, mutant E176D) [Debeche 2002]; 0.41 mM for 4-nitrophenyl-alpha-L-arabinofuranoside (pH 5.8, 60°C, mutant E176Q) [Debeche 2002]; 0.43 mM for 4-nitrophenyl-alpha-L-arabinofuranoside (pH 5.8, 60°C, mutant E176A) [Debeche 2002]; 0.51 mM for 4-nitrophenyl-alpha-L-arabinofuranoside (pH 5.8, 60°C, mutant E28D) [Debeche 2002]; 0.7 mM for 4-nitrophenyl-alpha-L-arabinofuranoside (pH 5.8, 60°C, wild-type enzyme) [Debeche 2002]; 0.91 mM for 4-nitrophenyl-alpha-L-arabinofuranoside (pH 5.8, 60°C, mutant E298Q) [Debeche 2002]; 1.04 mM for 4-nitrophenyl-alpha-L-arabinofuranoside (pH 5.8, 60°C, mutant E28A) [Debeche 2002]; 1.11 mM for 4-nitrophenyl-alpha-L-arabinofuranoside (pH 5.8, 60°C, mutant E298D) [Debeche 2002]; 34 mM for 4-nitrophenyl-alpha-L-arabinofuranoside (pH 5.8, 60°C, mutant E28Q) [Debeche 2002]; 0.7 mM for p-nitrophenyl-alpha-L-arabinofuranoside [Lopez 2007a]; 1.4 mM for p-nitrophenyl-alpha-L-arabinofuranose (Tx-Abf, 60°C) [Paes 2008]; 3.2 mM for p-nitrophenyl-alpha-L-arabinofuranose (Tx-Abf-C180A mutant) [Paes 2008]; 10 mM for p-nitrophenyl-alpha-L-arabinofuranose (Tx-Abf-M94_I103delinsGG mutant) [Paes 2008]; 45 mM for p-nitrophenyl-alpha-L-arabinofuranose (Tx-Abf-W99A mutant) [Paes 2008]; 0.72 mM for 4-nitrophenyl-alpha-L-arabinofuranoside (wild-type enzyme, pH 5.8, 60°C) [Arab-Jaziri 2012]; 0.87 mM for 4-nitrophenyl-alpha-L-arabinofuranoside (mutant H98F, pH 5.8, 60°C) [Arab-Jaziri 2012]; 1.5-2 mM for 4-nitrophenyl-alpha-L-arabinofuranoside (mutant H98A, pH 5.8, 60°C) [Arab-Jaziri 2012]; 3.4 mM for 4-nitrophenyl-alpha-L-arabinofuranoside (mutant H98F/W99F, pH 5.8, 60°C) [Arab-Jaziri 2012]; 4.2 mM for 4-nitrophenyl-alpha-L-arabinofuranoside (mutant W99F, pH 5.8, 60°C) [Arab-Jaziri 2012]; 9.1 mM for 4-nitrophenyl-alpha-L-arabinofuranoside (mutant W99A, pH 5.8, 60°C) [Arab-Jaziri 2012]; 15 mM for 4-nitrophenyl-alpha-L-arabinofuranoside (mutant H98A/W99A, pH 5.8, 60°C) [Arab-Jaziri 2012]; 0.09 mM for 4-nitrophenyl alpha-L-arabinofuranoside (mutant R69H, pH 7.0, 45°C) [Bissaro 2015]; 0.25 mM for 4-nitrophenyl alpha-L-arabinofuranoside (wild-type, pH 7.0, 45°C) [Bissaro 2015]; 0.48 mM for 4-nitrophenyl alpha-L-arabinofuranoside (mutant R69H/N216W/L352M, pH 7.0, 45°C) [Bissaro 2015]
KM in Thermobacillus xylanilyticus: 0.69 mM for 4-nitrophenyl alpha-L-arabinofuranoside (mutant R69H/G179F/L352M, pH 7.0, 45°C) [Bissaro 2015]; 1.23 mM for 4-nitrophenyl alpha-L-arabinofuranoside (mutant R69H/L352M, pH 7.0, 45°C) [Bissaro 2015]; 8.98 mM for 4-nitrophenyl alpha-L-arabinofuranoside (mutant L352M, pH 7.0, 45°C) [Bissaro 2015]
kcat in Thermobacillus xylanilyticus: 0.39 s-1 for 4-nitrophenyl-alpha-L-arabinofuranoside (pH 5.8, 60°C, mutant E176A) [Debeche 2002]; 0.53 s-1 for 4-nitrophenyl-alpha-L-arabinofuranoside (pH 5.8, 60°C, mutant E298D) [Debeche 2002]; 0.63 s-1 for 4-nitrophenyl-alpha-L-arabinofuranoside (pH 5.8, 60°C, mutant E28A) [Debeche 2002]; 0.65 s-1 for 4-nitrophenyl-alpha-L-arabinofuranoside (pH 5.8, 60°C, mutant E176D) [Debeche 2002]; 1.04 s-1 for 4-nitrophenyl-alpha-L-arabinofuranoside (pH 5.8, 60°C, mutant E298Q) [Debeche 2002]; 1.08 s-1 for 4-nitrophenyl-alpha-L-arabinofuranoside (pH 5.8, 60°C, mutant E28D) [Debeche 2002]; 5.95 s-1 for 4-nitrophenyl-alpha-L-arabinofuranoside (pH 5.8, 60°C, mutant E28Q) [Debeche 2002]; 36.7 s-1 for 4-nitrophenyl-alpha-L-arabinofuranoside (pH 5.8, 60°C, mutant E176Q) [Debeche 2002]; 4100 s-1 for 4-nitrophenyl-alpha-L-arabinofuranoside (pH 5.8, 60°C, wild-type enzyme) [Debeche 2002]; 24 s-1 for p-nitrophenyl-alpha-L-arabinofuranose (Tx-Abf-C180A mutant, 60°C) [Paes 2008]; 35 s-1 for p-nitrophenyl-alpha-L-arabinofuranose (Tx-Abf-M94_I103delinsGG mutant, 60°C) [Paes 2008]; 165 s-1 for p-nitrophenyl-alpha-L-arabinofuranose (Tx-Abf-W99A mutant, 60°C) [Paes 2008]; 355 s-1 for p-nitrophenyl-alpha-L-arabinofuranose (Tx-Abf, 60°C) [Paes 2008]; 77 s-1 for 4-nitrophenyl-alpha-L-arabinofuranoside (mutant W99F, pH 5.8, 60°C) [Arab-Jaziri 2012]; 97 s-1 for 4-nitrophenyl-alpha-L-arabinofuranoside (mutant H98F/W99F, pH 5.8, 60°C) [Arab-Jaziri 2012]; 137 s-1 for 4-nitrophenyl-alpha-L-arabinofuranoside (mutant W99A, pH 5.8, 60°C) [Arab-Jaziri 2012]; 154 s-1 for 4-nitrophenyl-alpha-L-arabinofuranoside (mutant H98A/W99A, pH 5.8, 60°C) [Arab-Jaziri 2012]; 192 s-1 for 4-nitrophenyl-alpha-L-arabinofuranoside (mutant H98A, pH 5.8, 60°C) [Arab-Jaziri 2012]; 199 s-1 for 4-nitrophenyl-alpha-L-arabinofuranoside (mutant H98F, pH 5.8, 60°C) [Arab-Jaziri 2012]; 575 s-1 for 4-nitrophenyl-alpha-L-arabinofuranoside (wild-type enzyme, pH 5.8, 60°C) [Arab-Jaziri 2012]; 0.54 s-1 for 4-nitrophenyl alpha-L-arabinofuranoside (mutant R69H/G179F/L352M, pH 7.0, 45°C) [Bissaro 2015]; 0.58 s-1 for 4-nitrophenyl alpha-L-arabinofuranoside (mutant R69H/N216W/L352M, pH 7.0, 45°C) [Bissaro 2015]; 0.97 s-1 for 4-nitrophenyl alpha-L-arabinofuranoside (mutant R69H/L352M, pH 7.0, 45°C) [Bissaro 2015]; 2.29 s-1 for 4-nitrophenyl alpha-L-arabinofuranoside (mutant R69H, pH 7.0, 45°C) [Bissaro 2015]; 139 s-1 for 4-nitrophenyl alpha-L-arabinofuranoside (wild-type, pH 7.0, 45°C) [Bissaro 2015]
kcat in Thermobacillus xylanilyticus: 233 s-1 for 4-nitrophenyl alpha-L-arabinofuranoside (mutant L352M, pH 7.0, 45°C) [Bissaro 2015]
kcat/KM in Thermobacillus xylanilyticus: 9.8 mM-1 s-1 for 4-nitrophenyl-alpha-L-arabinofuranoside (mutant H98A/W99A, pH 5.8, 60°C) [Arab-Jaziri 2012]; 15.1 mM-1 s-1 for 4-nitrophenyl-alpha-L-arabinofuranoside (mutant W99A, pH 5.8, 60°C) [Arab-Jaziri 2012]; 18 mM-1 s-1 for 4-nitrophenyl-alpha-L-arabinofuranoside (mutant W99F, pH 5.8, 60°C) [Arab-Jaziri 2012]; 28.2 mM-1 s-1 for 4-nitrophenyl-alpha-L-arabinofuranoside (mutant H98F/W99F, pH 5.8, 60°C) [Arab-Jaziri 2012]; 126 mM-1 s-1 for 4-nitrophenyl-alpha-L-arabinofuranoside (mutant H98A, pH 5.8, 60°C) [Arab-Jaziri 2012]; 228 mM-1 s-1 for 4-nitrophenyl-alpha-L-arabinofuranoside (mutant H98F, pH 5.8, 60°C) [Arab-Jaziri 2012]; 795 mM-1 s-1 for 4-nitrophenyl-alpha-L-arabinofuranoside (wild-type enzyme, pH 5.8, 60°C) [Arab-Jaziri 2012]; 0.8 mM-1 s-1 for 4-nitrophenyl alpha-L-arabinofuranoside (mutant R69H/G179F/L352M, pH 7.0, 45°C) [Bissaro 2015]; 0.8 mM-1 s-1 for 4-nitrophenyl alpha-L-arabinofuranoside (mutant R69H/L352M, pH 7.0, 45°C) [Bissaro 2015]; 1.2 mM-1 s-1 for 4-nitrophenyl alpha-L-arabinofuranoside (mutant R69H/N216W/L352M, pH 7.0, 45°C) [Bissaro 2015]; 25.4 mM-1 s-1 for 4-nitrophenyl alpha-L-arabinofuranoside (mutant R69H, pH 7.0, 45°C) [Bissaro 2015]; 25.9 mM-1 s-1 for 4-nitrophenyl alpha-L-arabinofuranoside (mutant L352M, pH 7.0, 45°C) [Bissaro 2015]; 556 mM-1 s-1 for 4-nitrophenyl alpha-L-arabinofuranoside (wild-type, pH 7.0, 45°C) [Bissaro 2015]
Specific activity in Thermobacillus xylanilyticus: 350 µmol/min/mg (60°C) [Debeche 2000]; 490 µmol/min/mg (75°C) [Debeche 2000]; 347 µmol/min/mg (purified recombinant mutant D55A) [Debeche 2002]; 356 µmol/min/mg (purified recombinant mutant E112A) [Debeche 2002]; 357 µmol/min/mg (purified recombinant wild-type enzyme) [Debeche 2002]; 361 µmol/min/mg (purified recombinant mutant E176A) [Debeche 2002]; 0.066 µmol/min/mg (p-nitrophenol-beta-D-xylofuranoside) [Remond 2004]; 0.19 µmol/min/mg (p-nitrophenol-alpha-L-arabinopyranoside) [Remond 2004]; 0.292 µmol/min/mg (p-nitrophenol-beta-D-xylopyranoside) [Remond 2004]; 465 µmol/min/mg (p-nitrophenyo-alpha-L-arabinofuranoside) [Remond 2004]; 0.292 µmol/min/mg (beta-D-xylopyranoside) [Remond 2005]; 0.64 µmol/min/mg (p-nitrophenyl-b-D-galactofuranoside) [Remond 2005]; 465 µmol/min/mg (alpha-L-arabinofuranoside) [Remond 2005]; 10.5 µmol/min/mg (Tx-Abf-W99A mutant, 60°C, p-nitrophenyl-alpha-L-arabinofuranose) [Paes 2008]; 27 µmol/min/mg (Tx-Abf-C180A mutant, 60°C, p-nitrophenyl-alpha-L-arabinofuranose) [Paes 2008]; 169 µmol/min/mg (Tx-Abf, 60°C, p-nitrophenyl-alpha-L-arabinofuranose) [Paes 2008]
Function in Thermobacillus xylanilyticus: evolution (the enzyme belongs to the family 51 glycoside hydrolase, GH51) [Arab-Jaziri 2012]; functional role of the mobile beta2alpha2 loop, especially of loop residues H98 and W99, analysis by site-directed mutagenesis, isothermal titration calorimetry, saturation transfer difference NMR spectroscopy, and molecular dynamics simulation, three-dimensional structure of the enzyme and its active site, overview [Arab-Jaziri 2012]
Localisation in Thermobacillus xylanilyticus: cell wall [Remond 2004, Remond 2005]
Variants in Thermobacillus xylanilyticus: D55A (site-directed mutagenesis, activity is similar to wild-type enzyme activity) [Debeche 2002]; E112A (site-directed mutagenesis, activity is similar to wild-type enzyme activity) [Debeche 2002]; E143A (site-directed mutagenesis, activity is similar to wild-type enzyme activity) [Debeche 2002]; E176A (site-directed mutagenesis, exchange of the acid-base residue, nearly inactive mutant, 8925fold reduced activity compared to the wild-type enzyme) [Debeche 2002]; E176D (site-directed mutagenesis, exchange of the acid-base residue, mutant enzyme shows altered kinetic properties compared to the wild-type enzyme) [Debeche 2002]; E176Q (site-directed mutagenesis, exchange of the acid-base residue, mutant enzyme is insensitive to pH) [Debeche 2002]; E28A (site-directed mutagenesis, nearly inactive mutant, 5950fold reduced activity compared to the wild-type enzyme) [Debeche 2002]; E28A/E176A (site-directed mutagenesis, completely inactive mutant) [Debeche 2002]; E28D (site-directed mutagenesis, mutant enzyme shows altered kinetic properties compared to the wild-type enzyme) [Debeche 2002]; E28Q (site-directed mutagenesis, mutant enzyme shows altered kinetic properties compared to the wild-type enzyme) [Debeche 2002]; E28Q (site-directed mutagenesis, mutant enzyme shows increased sensitivity to pH and a lower pH optimum compared to the wild-type enzyme) [Debeche 2002]; E298A (site-directed mutagenesis, nearly inactive mutant, 178500fold reduced activity compared to the wild-type enzyme) [Debeche 2002]; E298D (site-directed mutagenesis, mutant enzyme shows altered kinetic properties compared to the wild-type enzyme) [Debeche 2002]; E298Q (site-directed mutagenesis, mutant enzyme shows increased sensitivity to pH and a lower pH optimum compared to the wild-type enzyme) [Debeche 2002]; C180A (site-directed mutagenesis, reduced thermostability) [Paes 2008]; E176Q (site-directed mutagenesis, inactive mutant) [Paes 2008]; M94_I103delinsGG (site-directed mutagenesis, 70fold less active than the wild-type enzyme) [Paes 2008]; W99A (site-directed mutagenesis, the arabinosyl moiety is not correctly bound in the active site when Trp99 is replaced by Ala) [Paes 2008]; H98A (site-directed mutagenesis, the mutant shows affected kinetics and reduced activity compared to the wild-type enzyme) [Arab-Jaziri 2012]; H98A/W99A (site-directed mutagenesis, the mutant shows affected kinetics and reduced activity compared to the wild-type enzyme) [Arab-Jaziri 2012]
Variants in Thermobacillus xylanilyticus: H98F (site-directed mutagenesis, the mutant shows affected kinetics and reduced activity compared to the wild-type enzyme) [Arab-Jaziri 2012]; H98F/W99F (site-directed mutagenesis, the mutant shows affected kinetics and reduced activity compared to the wild-type enzyme) [Arab-Jaziri 2012]; W99A (site-directed mutagenesis, the mutation causes the loss of a hydrogen bond and leads to an alternative binding mode that is detrimental for catalysis, altered binding of the aglycon motif in the active site, the mutant shows affected kinetics and reduced activity compared to the wild-type enzyme) [Arab-Jaziri 2012]; W99F (site-directed mutagenesis, the mutant shows affected kinetics, reduced activity, and altered binding of the aglycon motif in the active site compared to the wild-type enzyme) [Arab-Jaziri 2012]; G179F (mutant displays stronger xylotriose-mediated inhibition than wild-type) [Bissaro 2015]; L352M (37fold increase of the KM value, mutant displays increased transglycosylation activity (about 18%)) [Bissaro 2015]; N216W (almost total absence of inhibition by xylotriose) [Bissaro 2015]; R69H (mutant displays severely reduced specific activity and biphasic reaction profile. Transglycosylation activitiy is increased) [Bissaro 2015]; R69H/G179F/L352M (mutant displays severely reduced specific activity and biphasic reaction profile and is activated in the presence of xylotriose. Transglycosylation activitiy is increased) [Bissaro 2015]; R69H/L352M (activity increases up to 260% in the presence of xylotriose, whereas wild-type is inhibited) [Bissaro 2015]; R69H/N216W/L352M (mutant displays severely reduced specific activity and biphasic reaction profile and is activated in the presence of xylotriose. Transglycosylation activitiy is increased) [Bissaro 2015]
Subunits in Thermobacillus xylanilyticus: x * 56102, sequence calculation [Debeche 2002]; hexamer (dimer of trimers) [Paes 2008]; three-dimensional structure of the enzyme, overview [Arab-Jaziri 2012]
Molecular weight in Thermobacillus xylanilyticus: 56000 Da (SDS-PAGE) [Debeche 2000]; 56070 Da (amino acid sequence analysis) [Debeche 2000]; 56090 Da (mass spectrometry) [Debeche 2000]; 56102 Da (x * 56102, sequence calculation) [Debeche 2002]; 56070 Da (method not mentioned) [Numan 2006]
pH optimum in Thermobacillus xylanilyticus: 5.6-6.2 [Debeche 2000, Debeche 2002]; 5.8 [Remond 2004, Remond 2005]; 6.2 [Numan 2006]; 5.8 (assay at) [Arab-Jaziri 2012]; 5.8 (wild-type) [Bissaro 2015]; 6.5 (mutants R69H, L3523M, R69H/L352M) [Bissaro 2015]
pH range in Thermobacillus xylanilyticus: 4-11 [Debeche 2000]
Temperature optimum in Thermobacillus xylanilyticus: 75 °C [Debeche 2000, Numan 2006]; 60 °C (assay at) [Debeche 2002, Arab-Jaziri 2012]; 60 °C [Remond 2004, Remond 2005]
pH stability in Thermobacillus xylanilyticus: 4-12 [Debeche 2000]
Thermal stability in Thermobacillus xylanilyticus: 90 °C (highly stable up to) [Debeche 2000]
Crystal structure in Thermobacillus xylanilyticus: hanging drop vapor-diffusion method, inactive mutant in complex with a pentasaccharide, X-ray diffraction structure determination and analysis at 2.0 A resolution, space group P 65 2 2, seleno-methionyl derivative of wild-type arabinofuranosidase, X-ray diffraction structure determination and analysis at 2.2 A resolution, space group P 65 2 2, sequence identities and homologies, phylogentic analyses [Paes 2008]
Cloning in Thermobacillus xylanilyticus: gene AbfD3 isolated, inserted into pET24 vector and expressed in Escherichia coli [Debeche 2000]; expression of wild-type and mutant enzymes in Escherichia coli BL21(DE3) [Debeche 2002]; expressed in Escherichia coli [Remond 2004, Remond 2005]; overexpression in Escherichia coli [Paes 2008]; expression in Escherichia coli [Bissaro 2015]
Purification in Thermobacillus xylanilyticus: recombinant protein, expressed in Escherichia coli [Debeche 2000]; recombinant wild-type and mutant enzymes from Escherichia coli [Debeche 2002]; flash chromatography on silica gel columns [Remond 2004, Remond 2005]
Application in Thermobacillus xylanilyticus: drug development (enzymatic purification of saccharides) [Remond 2005]; biotechnology (degradation of lignocellulose, hemicellulose and pectin) [Numan 2006]; food industry (clarification of fruit juices for wine industry) [Numan 2006]

Enzyme: EC 3.2.1.55: non-reducing end alpha-L-arabinofuranosidase.
Class: Hydrolases > Glycosylases > Glycosidases, i.e. enzymes that hydrolyse O- and S-glycosyl compounds
Synonyms: ABF, ABF 2, Abf II, Abf III, ABF1, Abf2, ABF3, Abf4, Abf5, Abf51A, Abf6, AbfA, AbfATK4, AbfB, AbfD3, AbjA, acid arabinosidase, AF, AFase, Afase I, Afase II, AFQ, AFQ1, AFS, AFS1, AfuB, AkAbf, AkAbf54, AkabfA, AkAbfB, alpha-arabinofuranosidase, alpha-arabinofuranosidase B, alpha-arabinosidase, alpha-AraF, alpha-L-Abfase, Alpha-L-AF, alpha-L-Afase, alpha-L-arabinanase, alpha-L-arabinofuranosidase, alpha-L-arabinofuranosidase 54, alpha-L-arabinofuranosidase B, alpha-L-arabinofuranosidase D3, alpha-L-arabinofuranosidase II, alpha-L-arabinofuranosidase III, alpha-L-arabinofuranosidase/beta-D-xylosidase, alpha-L-arabinofuranoside arabinofuranohydrolase, alpha-L-arabinofuranoside hydrolase, alpha-L-arabinosidase, alpha-L-Araf, alpha-L-arafase, alpha-L-arafase I, alpha-L-arafase II, AoAra54A, ARA-I, AraB, arabinofuranosidase, arabinofuranosidase 3, arabinofuranosyl hydrolase, arabinosidase, arabinoxylan alpha-L-arabinofuranohydrolase, arabinoxylan arabinofuranohydrolase, arabinoxylan hydrolase, AraF, Araf 51, AraF43, Araf43A, Araf51A, Arb43A, Arb93A, ARF, Arfase, AtBXL1, AvAbfB, AXH, AXH-d3, Axh43A, AXS5, Axy43A, beta-D-xylosidase/alpha-L-arabinofuranosidase, beta-D-xylosidase/alpha-L-arabinosidase, beta-xylosidase/alpha-arabinofuranosidase, beta-xylosidase/alpha-arabinosidase, BsAXH-m2,3, CcAbf62A, Ct43Araf, CtCBM6B, CtGH43, EC 3.2.1.79, exo-1,5-alpha-L-arabinanase, exo-1,5-alpha-L-arabinofuranosidase, exo-alpha-L-arabinanase, exo-alpha-L-arabinofuranosidase, exo-arabinanase 43A, family 54 alpha-L-arabinofuranosidase, GH family 54 alpha-L-arabinofuranosidase, GH43 alpha-L-arabinofuranosidase, GH43B6, GH51 alpha-L-arabinofuranosidase, GH51 arabinofuranosidase, GH54 alpha-L-arabinofuranosidase, GRMZM2G077299, GRMZM2G120132, GRMZM2G180889, GRMZM2G393002, Hore_20580, L-arabinofuranosidase, L-arabinosidase, More, PaAbf62A, PcABF43A, PfABF62a, PfABF62b, PfABF62c, PoAbf, polysaccharide alpha-L-arabinofuranosidase, rArfA, RuXyn1, ScAraf62A, STX-IV, Theth_1120, TmAFase, Tx-Abf, UmAbf62A, xarB, XYL3, XylC, XynD
MetaCyc pathways: L-arabinan degradation
KEGG pathways: Amino sugar and nucleotide sugar metabolism
Protein in Thermobacillus xylanilyticus: D3 [Debeche 2000]; AbjA (O69262) [Debeche 2002, Paes 2008, Bissaro 2015]; studied in [Remond 2004, Remond 2005, Numan 2006, Lopez 2007a, Lopez 2007b, Arab-Jaziri 2012]
Names used in Thermobacillus xylanilyticus: alpha-L-arabinofuranosidase D3 [Debeche 2002]; enzyme belongs to family 51 of the glycosyl hydrolase classification as part of the 4/7 glycosyl hydrolase superfamily [Debeche 2002]; alpha-L-arabinofuranosidase (Abf) [Remond 2004, Remond 2005]; AbfD3 [Numan 2006, Lopez 2007a, Lopez 2007b]; alpha-L-Afase [Numan 2006]; alpha-L-arabinofuranosidase [Numan 2006, Lopez 2007b, Paes 2008, Arab-Jaziri 2012]; alpha-L-arabinofuranoside arabinofuranohydrolase [Numan 2006]; Tx-Abf [Paes 2008]; ABF [Arab-Jaziri 2012]; GH51 arabinofuranosidase [Arab-Jaziri 2012]; AbjA [Bissaro 2015]

References:
[Debeche 2000] Debeche, T.; Cummings, N.; Connerton, I.; Debeire, P.; O'Donohue, M.J. Genetic and biochemical characterization of a highly thermostable alpha-L-arabinofuranosidase from Thermobacillus xylanilyticus (2000), Appl. Environ. Microbiol., 66, 1734-1736.
[Debeche 2002] Debeche, T.; Bliard, C.; Debeire, P.; O'Donohue, M.J. Probing the catalytically essential residues of the alpha-L-arabinofuranosidase from Thermobacillus xylanilyticus (2002), Protein Eng., 15, 21-28.
[Remond 2004] Remond, C.; Plantier-Royon, R.; Aubry, N.; Maes, E.; Bliard, C.; ODonohue, M.J. Synthesis of pentose-containing disaccharides using a thermostable alpha-L-arabinofuranosidase (2004), Carbohydr. Res., 339, 2019-2025.
[Remond 2005] Remond, C.; Plantier-Royon, R.; Aubry, N.; ODonohue, M.J. An original chemoenzymatic route for the synthesis of beta-D-galactofuranosides using an alpha-L-arabinofuranosidase (2005), Carbohydr. Res., 340, 637-644.
[Numan 2006] Numan, M.T.; Bhosle, N.B. alpha-L-Arabinofuranosidases: the potential applications in biotechnology (2006), J. Ind. Microbiol. Biotechnol., 33, 247-260.
[Lopez 2007a] Lopez, G.; Daniellou, R.; ODonohue, M.; Ferrieres, V.; Nugier-Chauvin, C. Thioimidoyl furanosides as first inhibitors of the alpha-L-arabinofuranosidase AbfD3 (2007), Bioorg. Med. Chem. Lett., 17, 434-438.
[Lopez 2007b] Lopez, G.; Nugier-Chauvin, C.; Remond, C.; ODonohue, M. Investigation of the specificity of an alpha-L-arabinofuranosidase using C-2 and C-5 modified alpha-L-arabinofuranosides (2007), Carbohydr. Res., 342, 2202-2211.
[Paes 2008] Paes, G.; Skov, L.K.; ODonohue, M.J.; Remond, C.; Kastrup, J.S.; Gajhede, M.; Mirza, O. The structure of the complex between a branched pentasaccharide and Thermobacillus xylanilyticus GH-51 arabinofuranosidase reveals xylan-binding determinants and induced fit (2008), Biochemistry, 47, 7441-7451.
[Arab-Jaziri 2012] Arab-Jaziri, F.; Bissaro, B.; Barbe, S.; Saurel, O.; Debat, H.; Dumon, C.; Gervais, V.; Milon, A.; Andre, I.; Faure, R.; O'Donohue, M.J. Functional roles of H98 and W99 and beta2alpha2 loop dynamics in the alpha-L-arabinofuranosidase from Thermobacillus xylanilyticus (2012), FEBS J., 279, 3598-3611.
[Bissaro 2015] Bissaro, B.; Durand, J.; Biarnes, X.; Planas, A.; Monsan, P.; ODonohue, M.; Faure, R. Molecular design of non-Leloir furanose-transferring enzymes from an alpha-L-arabinofuranosidase: a rationale for the engineering of evolved transglycosylases (2015), ACS Catal., 5, 4598-4611.